Pathway figure: Signaling pathways that are most likely to be implicated in the generation of DAG at the Golgi
Paper: Diacylglycerol Is Required for the Formation of COPI Vesicles in the Golgi-to-ER Transport Pathway. Inés Fernández-Ulibarri, et al. Mol Biol Cell. 2007 Sep;18(9):3250-3263. PMC1951743, F1

Caption: Signaling pathways that are most likely to be implicated in the generation of DAG at the Golgi. Enzymes involved in the production of DAG and the inhibitors used in this study are shown. DAG degradation enzymes and the metabolites generated from this lipid are omitted for simplicity. Cer, ceramide; CerS, CoA-dependent dihydroceramide/ceramide synthase; DAG, diacylglycerol; DAGK, dicylglycerol kinase; FB1, fumonisin B1; PA, phosphatidic acid; PAP/LPP, phosphatidic acid phosphatase/lipid phosphate phosphatase; PC, phospatidylcholine; PI4P, phosphatidylinositol, 4 monophosphate; PI4,5P2, phosphatidylinositol 4,5-biphosphate; PC-PLC, phosphatidylcholine-specific phospholipase C; PI-PLC, phosphoinositides-specific phospholipase C; PLD, phospholipase D; SM, sphingomyelin; SMS, sphingomyelin synthase 1; S-1-P, sphingosine-1-phosphate.
